glutaryl-CoA + L-lysyl-[protein] = N(6)-glutaryl-L-lysyl-[protein] + CoA + H(+)
Rhea reaction RHEA:18009

Left side:
- glutaryl-CoA [glutaryl-CoA(5−)]: CHEBI:57378; formula C26H37N7O19P3S, charge -5; SMILES CC(C)(COP(=O)([O-])OP(=O)([O-])OC[C@H]1O[C@@H](n2cnc3c(N)ncnc32)[C@H](O)[C@@H]1OP(=O)([O-])[O-])[C@@H](O)C(=O)NCCC(=O)NCCSC(=O)CCCC(=O)[O-]
- L-lysyl-[protein]: GENERIC:9752; reactive part L-lysine residue (CHEBI:29969)
Right side:
- N(6)-glutaryl-L-lysyl-[protein]: GENERIC:11875; reactive part N(6)-glutaryl-L-lysine residue (CHEBI:87828)
- CoA [coenzyme A(4−)]: CHEBI:57287; formula C21H32N7O16P3S, charge -4; SMILES CC(C)(COP(=O)([O-])OP(=O)([O-])OC[C@H]1O[C@@H](n2cnc3c(N)ncnc32)[C@H](O)[C@@H]1OP(=O)([O-])[O-])[C@@H](O)C(=O)NCCC(=O)NCCS
- H(+) [hydron]: CHEBI:15378; formula H, charge 1; SMILES [H+]
Reaction SMILES (left to right): CC(C)(COP(=O)([O-])OP(=O)([O-])OC[C@H]1O[C@@H](N2C=NC3=C2N=CN=C3N)[C@H](O)[C@@H]1OP(=O)([O-])[O-])[C@@H](O)C(=O)NCCC(=O)NCCSC(=O)CCCC(=O)[O-].*N[C@@H](CCCC[NH3+])C(*)=O>>*N[C@@H](CCCCNC(=O)CCCC(=O)[O-])C(*)=O.CC(C)(COP(=O)([O-])OP(=O)([O-])OC[C@H]1O[C@@H](N2C=NC3=C2N=CN=C3N)[C@H](O)[C@@H]1OP(=O)([O-])[O-])[C@@H](O)C(=O)NCCC(=O)NCCS.[H+]
Status: approved, chemically balanced.
Gene Ontology function: GO:0106228 peptide glutaryltransferase activity
Specific form of: an acyl-CoA + L-lysyl-[protein] = N(6)-acyl-L-lysyl-[protein] + CoA + H(+) (RHEA:53916)

Enzymes curated in Swiss-Prot (3 proteins, 3 organisms):
- Homo sapiens (Human): KAT2A, Histone acetyltransferase KAT2A (Q92830; physiological direction left-to-right; experimental; PMID:31542297)
- Danio rerio (Zebrafish) (Brachydanio rerio): kat2a, Histone acetyltransferase KAT2A (A0A0R4IXF6; physiological direction left-to-right; by similarity)
- Mus musculus (Mouse): Kat2a, Histone acetyltransferase KAT2A (Q9JHD2; physiological direction left-to-right; by similarity)

Literature: PMID:31542297
